Reaction: ATP + Arg-Pro-Arg-Thr-Asn-Ser-Phe <-> ADP + Arg-Pro-Arg-Thr-Asn-Ser-phosphate-Phe (SABIO-RK)

Homo sapiens: non-specific serine/threonine protein kinase (EC 2.7.11.1), AKT1 (P31749). Source: Molecular basis for the substrate specificity of protein kinase B; comparison with MAPKAP kinase-1 and p70 S6 kinase (PMID 8985174).
  - ATP + Arg-Pro-Arg-Thr-Asn-Ser-Phe => ADP + Arg-Pro-Arg-Thr-Asn-Ser-phosphate-Phe; rate law Michaelis-Menten; recombinant; pH 7.5, 30 °C; concentration(ATP) 0.0001 M, concentration(unknown compound) 3.333e-09 M s^-1, concentration(Arg-Pro-Arg-Thr-Asn-Ser-Phe) 0 to 3e-05 M, Vmax 5e-06 mol s^-1 g^-1, Km(Arg-Pro-Arg-Thr-Asn-Ser-Phe) 3e-05 M